Organism: Thermococcus onnurineus NA1
Source: RegPrecise 3
Regulator type: Transcription factor
Size: 5 genes in 2 operons
Method: comparative genomics reconstruction; positions are relative to the first gene's start codon

Regulated operons:
- ribU. Site: GTGTTTCATATTGGGAACAA at -62 (score 5.6). Genes: ribU (TON_1440): Substrate-specific component RibU of riboflavin ECF transporter.
- ribD-ribE-ribBA-ribH. Site: TTATTCCAATTTTGGAACAA at -53 (score 6.3). Genes: ribD (TON_0610): Diaminohydroxyphosphoribosylaminopyrimidine deaminase (EC 3.5.4.26) / 5-amino-6-(5-phosphoribosylamino)uracil reductase (EC 1.1.1.193); ribE (TON_0609): Riboflavin synthase alpha chain (EC 2.5.1.9); ribBA (TON_0608): 3,4-dihydroxy-2-butanone 4-phosphate synthase / GTP cyclohydrolase II (EC 3.5.4.25); ribH (TON_0607): 6,7-dimethyl-8-ribityllumazine synthase (EC 2.5.1.9).

Regulon: RbkR regulon
Biological process: Riboflavin biosynthesis
Effector: Flavin mononucleotide
Regulator family: [Other]
Regulator locus tag: TON_0557
Regulog: RbkR - Thermococcales
